hsa-miR-450b-5p
Organism: Homo sapiens
Identifier: MIMAT0004909

Regulation collected from pathway and interaction resources:
1. SMAD3 (SMAD family member 3) represses transcription of hsa-miR-450b-5p [TransmiR; PMID 23665678]
2. SMAD4 (SMAD family member 4) represses transcription of hsa-miR-450b-5p [TransmiR; PMID 23665678]